Curated chemical-gene interactions, Comparative Toxicogenomics Database
Organism: organism not stated

The compound results in increased expression of:
- FAS (PMID 11314515)

Effects on cell and tissue processes:
- the compound results in increased apoptotic process, in Osteoclasts (PMID 11314515, 11961144, 15455384)

Compound: Alendronate (MeSH D019386)
